an anthocyanidin 3-O-beta-D-sambubioside (cpd40941) in ModelSEED biochemistry

formula C26H26O14R2, charge 0; SMILES *c1cc(-c2[o+]c3cc(O)cc([O-])c3cc2O[C@@H]2O[C@H](CO)[C@@H](O)[C@H](O)[C@H]2O[C@@H]2OC[C@@H](O)[C@H](O)[C@H]2O)cc(*)c1O

ChEBI 77945

Formed in:
- UDP-xylose + an anthocyanidin 3-O-beta-D-glucoside <=> UDP + H+ + an anthocyanidin 3-O-beta-D-sambubioside (rxn50392)
Consumed in:
- UDP-glucose + an anthocyanidin 3-O-beta-D-sambubioside <=> UDP + H+ + an anthocyanidin 5-O-beta-D-glucoside 3-O-beta-D-sambubioside (rxn50388)